Organism: Bos taurus
Type: enzyme
General function: Involved in nucleic acid binding

Associated metabolites:
trans-Aconitic acid; Zinc

Protein: ZNF689 protein (gene ZNF689, UniProt A4IFR4, BMDBP01798)